Enzyme: trehalose 2-sulfotransferase
EC 2.8.2.37
Class: Transferases > Transferring sulfur-containing groups > Sulfotransferases
Systematic name: 3'-phosphoadenylyl-sulfate:alpha,alpha-trehalose 2-sulfonotransferase
Also called: Stf0 sulfotransferase; 3'-phosphoadenylyl-sulfate:alpha,alpha-trehalose 2-sulfotransferase

## Reaction
3'-phosphoadenylyl sulfate + alpha,alpha-trehalose = adenosine 3',5'-bisphosphate + 2-O-sulfo-alpha,alpha-trehalose

## Reactions in KEGG
3'-Phosphoadenylyl sulfate + alpha,alpha-Trehalose <=> Adenosine 3',5'-bisphosphate + 2-Sulfotrehalose (R10971)

## Substrates
3'-phosphoadenylyl sulfate; alpha,alpha-trehalose

## Products
adenosine 3',5'-bisphosphate; 2-O-sulfo-alpha,alpha-trehalose

## Comment
The sulfation of trehalose in the bacterium Mycobacterium tuberculosis is required for the biosynthesis of sulfolipid-1.

## Orthologs
trehalose 2-sulfotransferase (stf0, K21014)

## History
EC 2.8.2.37 created 2014

## References
Mougous JD et al. Identification, function and structure of the mycobacterial sulfotransferase that initiates sulfolipid-1 biosynthesis. Nat Struct Mol Biol 11:721-9 (2004) PMID:15258569
Pi N et al. Kinetic measurements and mechanism determination of Stf0 sulfotransferase using mass spectrometry. Anal Biochem 341:94-104 (2005) PMID:15866533
